pyruvate fermentation to acetoin

Organisms with evidence: Saccharomyces cerevisiae, Lathyrus oleraceus, Zymomonas mobilis, Chlamydomonas reinhardtii, Pyrococcus furiosus, Escherichia coli str. K-12 substr. MG1655
Source: MetaCyc

Identifier: PWY3O-440
Synonyms: pyruvic acid fermentation to acetoin
Pathway class: Pyruvate Fermentation to Acetoin
Linked pathways: pyruvate -> glycolysis
Expected taxonomic range: Magnoliopsida; Fungi; Bacteria

Reaction steps:
1. pyruvate + H+ => acetaldehyde + CO2 (EC 4.1.1.1; RXN-6161)
   enzyme: pyruvate decarboxylase, gene not recorded (protein pyruvate ferredoxin oxidoreductase α subunit + pyruvate ferredoxin oxidoreductase β subunit + pyruvate ferredoxin oxidoreductase δ subunit + pyruvate ferredoxin oxidoreductase γ subunit)
   enzyme: pyruvate decarboxylase [Saccharomyces cerevisiae], encoded by PDC5 (YLR134W)
   enzyme: pyruvate carboxy-lyase [Saccharomyces cerevisiae], encoded by PDC1 (YLR044C), PDC6 (YGR087C)
   enzyme: pyruvate decarboxylase [Pisum sativum], encoded by PDC1 (P51850)
   enzyme: pyruvate decarboxylase [Zymomonas mobilis], encoded by pdc (ZMO1360); cofactors: Mg2+, thiamine diphosphate
   enzyme: pyruvate decarboxylase, gene not recorded; inhibited by K+ (competitive), potassium chloride (competitive)
   enzyme: pyruvate decarboxylase [Chlamydomonas reinhardtii], encoded by PDC3
   enzyme: pyruvate decarboxylase [Pyrococcus furiosus], encoded by porG, porD, porB, porA
2. 2 acetaldehyde => acetoin (RXN3O-470)
   enzyme: acetoin synthase [Saccharomyces cerevisiae], encoded by PDC1 (YLR044C), PDC6 (YGR087C), PDC5 (YLR134W)
3. pyruvate + acetaldehyde + H+ => acetoin + CO2 (RXN0-2022)
   enzyme: pyruvate decarboxylase [Saccharomyces cerevisiae], encoded by PDC5 (YLR134W), PDC1 (YLR044C), PDC6 (YGR087C)
   enzyme: acetoin synthesis [Escherichia coli], encoded by poxB (b0871); cofactors: FAD; located in inner membrane (sensu Gram-negative Bacteria), cytosol

Genes (10): PDC5, PDC1, pdc, PDC6, PDC3, porG, porD, porB, porA, poxB
